Paper: PMC5717643
Pathway figure: Synthetic pathway for the synthesis of pyrano quinoline derivatives of compounds 1a–d
